cardiolipin biosynthesis III

Organism: Escherichia coli K-12 MG1655
Source: EcoCyc 27.1

Reaction steps:
1. a CDP-diacylglycerol + sn-glycerol 3-phosphate => CMP + an L-1-phosphatidylglycerol-phosphate + H+ (EC 2.7.8.5; PHOSPHAGLYPSYN-RXN)
   enzyme: CDP-diacylglycerol—glycerol-3-phosphate 3-phosphatidyltransferase, encoded by pgsA (b1912); cofactors: Mg2+; inhibited by Ca2+, sn-glycerol 3-phosphate, a CDP-diacylglycerol (uncompetitive), L-glyceraldehyde 3-phosphate (competitive), a CDP-diacylglycerol; Km a CDP-diacylglycerol 46 µM, sn-glycerol 3-phosphate 320 µM; evidence: experimental. Note: High concentrations of CDP-diacylglycerol inhibit the reaction. The reaction proceeds through an ordered sequential Bi-Bi mechanism [PMID 793612, 3003065, 1323047].
2. an L-1-phosphatidylglycerol-phosphate + H2O => an L-1-phosphatidyl-glycerol + phosphate (EC 3.1.3.27; PGPPHOSPHA-RXN)
   enzyme: phosphatidylglycerophosphatase, encoded by pgpB (b1278); evidence: experimental, PMID 6296050
   enzyme: phosphatidylglycerophosphatase, encoded by pgpC (b2560); cofactors: Mg2+; inhibited by Hg2+, phosphate, NaF; evidence: experimental, PMID 21148555, 1309518. Note: Non-isoform-specific kinetic data for partially purified enzyme from E. coli B showed a Km of 83 μM and a pH optimum of 7.0 for phosphatidylglycerophosphatase [PMID 4292860]. Data from an E. coli K-12 derivative showed a Km of 80 μM [PMID 1323035]. The pH optimum for the PgpC isoform was 7.0 [PMID 1309518].
   enzyme: phosphatidylglycerophosphatase, encoded by pgpA (b0418); cofactors: Mg2+; evidence: experimental, PMID 6296050, 21148555. Note: Non-isoform-specific kinetic data for partially purified enzyme from E. coli B showed a Km of 83 μM and a pH optimum of 7.0 for phosphatidylglycerophosphatase [PMID 4292860]. Data from an E. coli K-12 derivative showed a Km of 80 μM [PMID 1323035].
3. an L-1-phosphatidyl-glycerol + an L-1-phosphatidyl-ethanolamine => a cardiolipin + ethanolamine (EC 2.7.8.41; RXN0-7012)
   enzyme: cardiolipin synthase, encoded by clsC (b1046); evidence: experimental, PMID 22988102

Genes (5): pgsA, pgpB, pgpC, pgpA, clsC

Identifier: PWY0-1545
Pathway class: Cardiolipin Biosynthesis
Part of: superpathway of phospholipid biosynthesis III (E. coli)
Linked pathways: a CDP-diacylglycerol -> CDP-diacylglycerol biosynthesis II -> CDP-diacylglycerol biosynthesis I; an L-1-phosphatidyl-ethanolamine -> phosphatidylserine and phosphatidylethanolamine biosynthesis I
Key reactions: RXN0-7012
Evidence: experimental
References: PMID 22988102

Summary:
Cardiolipin is an anionic membrane phospholipid. In E. coli, it is one of only three major lipids present in the membrane. The anionic lipids are important for the biogenesis and function of membranes. Cardiolipin is present in the plasma membrane of bacteria and in the mitochondrial membrane in eukaryotes.

A new route for cardiolipin biosynthesis has been discovered recently, involving the condensation of one molecule of an L-1-phosphatidyl-glycerol and one molecule of an L-1-phosphatidyl-ethanolamine with the concomitant release of ethanolamine. This reaction is catalyzed by the newly discovered cardiolipin synthase 3 [PMID 22988102].
